Reaction: a coniferyl ester + NADPH = eugenol + NADP(+) + a carboxylate
Not balanced or not checked.

The same reaction in each source database:
- MetaCyc: eugenol + a carboxylate + NADP+ = a coniferyl ester + NADPH

Names: eugenol synthase
EC numbers: 1.1.1.318 (eugenol synthase)
Source identifiers: MetaCyc RXN-12939
MetaNetX MNXR150693
